Bazzani2012 - Genome scale networks of P.falciparum and human hepatocyte (BioModels MODEL1206070000) (part 8 of 9)

Organism: Homo sapiens; Plasmodium falciparum
Publication: PMID 22937810
Annotated as: GO:0040008

Bazzani2012 - Genome scale networks of P.falciparum and human hepatocyte
This model is described in the article:
Network-based assessment of the selectivity of metabolic drug targets in Plasmodium falciparum with respect to human liver metabolism.
Bazzani S, Hoppe A, Holzhütter HG.
BMC Syst Biol. 2012 Aug 31;6(1):118. PMID: 2937810
Abstract:
ABSTRACT:
BACKGROUND: The search for new drug targets for antibiotics against Plasmodium falciparum, a major cause of human deaths, is a pressing scientific issue, as multiple resistance strains spread rapidly. Metabolic network-based analyses may help to identify those parasite's essential enzymes whose homologous counterparts in the human host cells are either absent, non-essential or relatively less essential. RESULTS:
Using the well-curated metabolic networks PlasmoNet of the parasite Plasmodium falciparum and HepatoNet1 of the human hepatocyte, the selectivity of 48 experimental antimalarial drug targets was analyzed. Applying in silico gene deletions, 24 of these drug targets were found to be perfectly selective, in that they were essential for the parasite but non-essential for the human cell. The selectivity of a subset of enzymes, that were essential in both models, was evaluated with the reduced fitness concept. It was, then, possible to quantify the reduction in functional fitness of the two networks under the progressive inhibition of the same enzymatic activity. Overall, this in silico analysis provided a selectivity ranking that was in line with numerous in vivo and in vitro observations. CONCLUSIONS:
Genome-scale models can be useful to depict and quantify the effects of enzymatic inhibitions on the impaired production of biomass components. From the perspective of a host-pathogen metabolic interaction, an estimation of the drug targets-induced consequences can be beneficial for the development of a selective anti-parasitic drug.

807. R04867_n: S-Adenosyl-L-methionine [nucleus] + Protein N6,N6-dimethyl-L-lysine <=> S-Adenosyl-L-homocysteine [nucleus] + Protein N6,N6,N6-trimethyl-L-lysine
808. R04920_c: 1,2-Diacyl-sn-glycerol [cytosol] + CMP-2-aminoethylphosphonate [cytosol] <=> Diacylglyceryl-2-aminoethylphosphonate + CMP [cytosol]
809. R04921_a: CMP-2-aminoethylphosphonate [apicoplast] + N-Acylsphingosine [apicoplast] <=> CMP [apicoplast] + Ceramide 2-aminoethylphosphonate [apicoplast]
810. R04921_c: CMP-2-aminoethylphosphonate [cytosol] + N-Acylsphingosine [cytosol] <=> Ceramide 2-aminoethylphosphonate [cytosol] + CMP [cytosol]
811. R04921_m: N-Acylsphingosine [mitochondrion] + CMP-2-aminoethylphosphonate [mitochondrion] <=> Ceramide 2-aminoethylphosphonate [mitochondrion] + CMP [mitochondrion]
812. R04952_a: Malonyl-[acyl-carrier protein] [apicoplast] + Butyryl-[acp] <=> 3-Oxohexanoyl-[acp] + CO2 [apicoplast] + Acyl-carrier protein [apicoplast]
813. R04953_a: (R)-3-Hydroxyhexanoyl-[acp] [apicoplast] + NADP+ [apicoplast] <=> 3-Oxohexanoyl-[acp] + H+ [apicoplast] + NADPH [apicoplast]
814. R04954_a: (R)-3-Hydroxyhexanoyl-[acp] [apicoplast] <=> trans-Hex-2-enoyl-[acp] [apicoplast] + H2O [apicoplast]
815. R04954_c: (R)-3-Hydroxyhexanoyl-[acp] [cytosol] <=> trans-Hex-2-enoyl-[acp] [cytosol] + H2O [cytosol]
816. R04955_a: Hexanoyl-[acp] + NAD+ [apicoplast] <=> NADH [apicoplast] + H+ [apicoplast] + trans-Hex-2-enoyl-[acp] [apicoplast]
817. R04957_a: Hexanoyl-[acp] + Malonyl-[acyl-carrier protein] [apicoplast] <=> CO2 [apicoplast] + Acyl-carrier protein [apicoplast] + 3-Oxooctanoyl-[acp]
818. R04958_a: NAD+ [apicoplast] + Octanoyl-[acp] [apicoplast] <=> NADH [apicoplast] + H+ [apicoplast] + trans-Oct-2-enoyl-[acp] [apicoplast]
819. R04960_a: Malonyl-[acyl-carrier protein] [apicoplast] + Octanoyl-[acp] [apicoplast] <=> CO2 [apicoplast] + 3-Oxodecanoyl-[acp] + Acyl-carrier protein [apicoplast]
820. R04961_a: NAD+ [apicoplast] + Decanoyl-[acp] <=> NADH [apicoplast] + H+ [apicoplast] + trans-Dec-2-enoyl-[acp] [apicoplast]
821. R04963_a: Malonyl-[acyl-carrier protein] [apicoplast] + Decanoyl-[acp] <=> 3-Oxododecanoyl-[acp] + CO2 [apicoplast] + Acyl-carrier protein [apicoplast]
822. R04964_a: (R)-3-Hydroxydodecanoyl-[acp] [apicoplast] + NADP+ [apicoplast] <=> 3-Oxododecanoyl-[acp] + H+ [apicoplast] + NADPH [apicoplast]
823. R04965_a: (R)-3-Hydroxydodecanoyl-[acp] [apicoplast] <=> trans-Dodec-2-enoyl-[acp] [apicoplast] + H2O [apicoplast]
824. R04965_c: (R)-3-Hydroxydodecanoyl-[acp] [cytosol] <=> trans-Dodec-2-enoyl-[acp] [cytosol] + H2O [cytosol]
825. R04966_a: Tetradecanoyl-[acp] + NAD+ [apicoplast] <=> NADH [apicoplast] + trans-Tetradec-2-enoyl-[acp] [apicoplast] + H+ [apicoplast]
826. R04968_a: Tetradecanoyl-[acp] + Malonyl-[acyl-carrier protein] [apicoplast] <=> CO2 [apicoplast] + 3-Oxohexadecanoyl-[acp] + Acyl-carrier protein [apicoplast]
827. R04969_a: Hexadecanoyl-[acp] [apicoplast] + NAD+ [apicoplast] <=> NADH [apicoplast] + H+ [apicoplast] + trans-Hexadec-2-enoyl-[acp] [apicoplast]
828. R04972_a: Uroporphyrinogen I <=> 4 CO2 [apicoplast] + Coproporphyrinogen I
829. R04983_m: 2-Hexaprenyl-6-methoxy-1,4-benzoquinone + S-Adenosyl-L-methionine [mitochondrion] <=> 2-Hexaprenyl-3-methyl-6-methoxy-1,4-benzoquinone + S-Adenosyl-L-homocysteine [mitochondrion]
830. R04986_m: 3-Octaprenyl-4-hydroxybenzoate <=> CO2 [mitochondrion] + 2-Octaprenylphenol
831. R04987_m: Oxygen [mitochondrion] + NADPH [mitochondrion] + H+ [mitochondrion] + 2-Octaprenylphenol <=> 2-Octaprenyl-6-hydroxyphenol + NADP+ [mitochondrion] + H2O [mitochondrion]
832. R04988_m: 2-Octaprenyl-6-hydroxyphenol + S-Adenosyl-L-methionine [mitochondrion] <=> S-Adenosyl-L-homocysteine [mitochondrion] + 2-Octaprenyl-6-methoxyphenol
833. R04989_m: Oxygen [mitochondrion] + NADPH [mitochondrion] + 2-Octaprenyl-6-methoxyphenol <=> 2-Octaprenyl-6-methoxy-1,4-benzoquinone + NADP+ [mitochondrion] + H2O [mitochondrion]
834. R04990_m: 2-Octaprenyl-6-methoxy-1,4-benzoquinone + S-Adenosyl-L-methionine [mitochondrion] <=> S-Adenosyl-L-homocysteine [mitochondrion] + 2-Octaprenyl-3-methyl-6-methoxy-1,4-benzoquinone
835. R05002_c: beta-D-Mannosyldiacetylchitobiosyldiphosphodolichol + GDP-mannose [cytosol] <=> GDP [cytosol] + alpha-D-Mannosyl-beta-D-mannosyl-diacetylchitobiosyldiphosphodolichol
836. R05028_c: ATP [cytosol] + NH3 [cytosol] + Undecaprenyl-diphospho-N-acetylmuramoyl-(N-acetylglucosamine)-L-alanyl-D-glutamyl-L-lysyl-D-alanyl-D-alanine <=> Orthophosphate [cytosol] + Undecaprenyl-diphospho-N-acetylmuramoyl-(N-acetylglucosamine)-L-alanyl-D-glutaminyl-L-lysyl-D-alanyl-D-alanine + ADP [cytosol]
837. R05030_c: Undecaprenyl-diphospho-N-acetylmuramoyl-(N-acetylglucosamine)-L-alanyl-gamma-D-glutamyl-L-lysyl-D-alanyl-D-alanine + ATP [cytosol] + NH3 [cytosol] <=> Undecaprenyl-diphospho-N-acetylmuramoyl-(N-acetylglucosamine)-L-alanyl-D-isoglutaminyl-L-lysyl-D-alanyl-D-alanine + Orthophosphate [cytosol] + ADP [cytosol]
838. R05033_c: ATP [cytosol] + Undecaprenyl-diphospho-N-acetylmuramoyl-(N-acetylglucosamine)-L-alanyl-D-glutamyl-meso-2,6-diaminopimeloyl-D-alanyl-D-alanine + NH3 [cytosol] <=> Undecaprenyl-diphospho-N-acetylmuramoyl-(N-acetylglucosamine)-L-alanyl-D-glutaminyl-meso-2,6-diaminopimeloyl-D-alanyl-D-alanine + Orthophosphate [cytosol] + ADP [cytosol]
839. R05046_c: H2O [cytosol] + Formamidopyrimidine nucleoside triphosphate <=> 2,5-Diaminopyrimidine nucleoside triphosphate + Formate [cytosol]
840. R05048_c: 2,5-Diaminopyrimidine nucleoside triphosphate <=> 2,5-Diamino-6-(5'-triphosphoryl-3',4'-trihydroxy-2'-oxopentyl)-amino-4-oxopyrimidine
841. R05052_c: 2-Oxoglutarate [cytosol] + L-erythro-4-Hydroxyglutamate <=> D-4-Hydroxy-2-oxoglutarate + L-Glutamate [cytosol]
842. R05063_c: 2-Propylmalate + CoA [cytosol] <=> Acetyl-CoA [cytosol] + 2-Oxopentanoic acid + H2O [cytosol]
843. R05064_c: H2O [cytosol] + 3-Hydroxy-2-methylpropanoyl-CoA <=> CoA [cytosol] + 3-Hydroxy-2-methylpropanoate
844. R05201_a: 2-Hydroxypropylphosphonate [apicoplast] + Aquacob(III)alamin [apicoplast] <=> Phosphonoacetaldehyde [apicoplast] + H+ [apicoplast] + H2O [apicoplast] + Methylcobalamin [apicoplast]
845. R05201_m: 2-Hydroxypropylphosphonate [mitochondrion] + Aquacob(III)alamin [mitochondrion] <=> Phosphonoacetaldehyde [mitochondrion] + H+ [mitochondrion] + Methylcobalamin [mitochondrion] + H2O [mitochondrion]
846. R05329_c: [eIF5A-precursor]-lysine + Spermidine [cytosol] <=> 1,3-Diaminopropane + [eIF5A-precursor]-deoxyhypusine
847. R05332_c: Acetyl-CoA [cytosol] + alpha-D-Glucosamine 1-phosphate <=> CoA [cytosol] + N-Acetyl-alpha-D-glucosamine 1-phosphate
848. R05351_a: CoA [apicoplast] + Ethylene oxide + NAD+ [apicoplast] <=> NADH [apicoplast] + Acetyl-CoA [apicoplast] + H+ [apicoplast]
849. R05506_a: CoA [apicoplast] + Benzoyl acetyl-CoA <=> Acetyl-CoA [apicoplast] + S-Benzoate coenzyme A
850. R05553_c: 4-Amino-4-deoxychorismate <=> Pyruvate [cytosol] + 4-Aminobenzoate [cytosol]
851. R05555_c: Isopentenyl diphosphate [cytosol] + trans,trans-Farnesyl diphosphate [cytosol] <=> Pyrophosphate [cytosol] + trans,trans,cis-Geranylgeranyl diphosphate [cytosol]
852. R05555_m: Isopentenyl diphosphate [mitochondrion] + trans,trans-Farnesyl diphosphate [mitochondrion] <=> Pyrophosphate [mitochondrion] + trans,trans,cis-Geranylgeranyl diphosphate [mitochondrion]
853. R05577_a: L-Aspartate [apicoplast] + tRNA(Asp) [apicoplast] + ATP [apicoplast] <=> AMP [apicoplast] + Pyrophosphate [apicoplast] + L-Aspartyl-tRNA(Asp) [apicoplast]
854. R05577_c: ATP [cytosol] + tRNA(Asp) [cytosol] + L-Aspartate [cytosol] <=> AMP [cytosol] + Pyrophosphate [cytosol] + L-Aspartyl-tRNA(Asp) [cytosol]
855. R05577_m: ATP [mitochondrion] + L-Aspartate [mitochondrion] + tRNA(Asp) [mitochondrion] <=> Pyrophosphate [mitochondrion] + AMP [mitochondrion] + L-Aspartyl-tRNA(Asp) [mitochondrion]
856. R05578_a: ATP [apicoplast] + L-Glutamate [apicoplast] + tRNA(Glu) [apicoplast] <=> AMP [apicoplast] + Pyrophosphate [apicoplast] + L-Glutamyl-tRNA(Glu) [apicoplast]
857. R05578_c: tRNA(Glu) [cytosol] + ATP [cytosol] + L-Glutamate [cytosol] <=> AMP [cytosol] + Pyrophosphate [cytosol] + L-Glutamyl-tRNA(Glu) [cytosol]
858. R05578_m: L-Glutamate [mitochondrion] + tRNA(Glu) [mitochondrion] + ATP [mitochondrion] <=> Pyrophosphate [mitochondrion] + AMP [mitochondrion] + L-Glutamyl-tRNA(Glu) [mitochondrion]
859. R05586_a: CoA [apicoplast] + 3-Oxopimeloyl-CoA <=> Acetyl-CoA [apicoplast] + Glutaryl-CoA [apicoplast]
860. R05611_m: Pyrophosphate [mitochondrion] + all-trans-Octaprenyl diphosphate <=> Isopentenyl diphosphate [mitochondrion] + all-trans-Heptaprenyl diphosphate
861. R05612_m: Isopentenyl diphosphate [mitochondrion] + all-trans-Hexaprenyl diphosphate <=> Pyrophosphate [mitochondrion] + all-trans-Heptaprenyl diphosphate
862. R05613_m: Isopentenyl diphosphate [mitochondrion] + all-trans-Pentaprenyl diphosphate <=> Pyrophosphate [mitochondrion] + all-trans-Hexaprenyl diphosphate
863. R05614_m: 2-Octaprenyl-3-methyl-5-hydroxy-6-methoxy-1,4-benzoquinone + S-Adenosyl-L-methionine [mitochondrion] <=> S-Adenosyl-L-homocysteine [mitochondrion] + Ubiquinone [mitochondrion]
864. R05615_m: 4-Hydroxybenzoate [mitochondrion] + all-trans-Octaprenyl diphosphate <=> Pyrophosphate [mitochondrion] + 3-Octaprenyl-4-hydroxybenzoate
865. R05633_a: CTP [apicoplast] + 2-C-Methyl-D-erythritol 4-phosphate <=> Pyrophosphate [apicoplast] + 4-(Cytidine 5'-diphospho)-2-C-methyl-D-erythritol
866. R05634_a: ATP [apicoplast] + 4-(Cytidine 5'-diphospho)-2-C-methyl-D-erythritol <=> ADP [apicoplast] + 2-Phospho-4-(cytidine 5'-diphospho)-2-C-methyl-D-erythritol
867. R05636_a: (2R)-2-Hydroxy-3-(phosphonooxy)-propanal [apicoplast] + Pyruvate [apicoplast] <=> CO2 [apicoplast] + 1-Deoxy-D-xylulose 5-phosphate [apicoplast]
868. R05637_a: 2-Phospho-4-(cytidine 5'-diphospho)-2-C-methyl-D-erythritol <=> 2-C-Methyl-D-erythritol 2,4-cyclodiphosphate + CMP [apicoplast]
869. R05688_a: 2-C-Methyl-D-erythritol 4-phosphate + NADP+ [apicoplast] <=> H+ [apicoplast] + NADPH [apicoplast] + 1-Deoxy-D-xylulose 5-phosphate [apicoplast]
870. R05692_c: NADP+ [cytosol] + GDP-L-fucose <=> NADPH [cytosol] + H+ [cytosol] + GDP-4-dehydro-6-deoxy-D-mannose
871. R05841_a: Glycine [apicoplast] + Phenylacetyl-CoA <=> Phenylacetylglycine + CoA [apicoplast]
872. R05875_a: NAD+ [apicoplast] + Reduced ferredoxin [apicoplast] <=> NADH [apicoplast] + Oxidized ferredoxin [apicoplast] + H+ [apicoplast]
873. R05884_a: 1-Hydroxy-2-methyl-2-butenyl 4-diphosphate + H+ [apicoplast] + NADPH [apicoplast] <=> Isopentenyl diphosphate [apicoplast] + NADP+ [apicoplast] + H2O [apicoplast]
874. R05916_c: 1-Phosphatidyl-D-myo-inositol [cytosol] + UDP-N-acetyl-D-glucosamine [cytosol] <=> G00143_c + UDP [cytosol]
875. R05918_c: 6-(alpha-D-Glucosaminyl)-1-phosphatidyl-1D-myo-inositol [cytosol] + Palmitoyl-CoA [cytosol] <=> CoA [cytosol] + G00145_c
876. R05918_er: Palmitoyl-CoA [endoplasmic_reticulum] + 6-(alpha-D-Glucosaminyl)-1-phosphatidyl-1D-myo-inositol [endoplasmic_reticulum] <=> CoA [endoplasmic_reticulum] + G00145_er
877. R05921_c: G00147_c + Dolichyl phosphate D-mannose [cytosol] <=> G00148_c + Dolichyl phosphate [cytosol]
878. R05976_a: Protein asparagine [apicoplast] + G00008_a <=> Dolichyl diphosphate [apicoplast] + G00009_a
879. R05976_er: G00008_er + Protein asparagine [endoplasmic_reticulum] <=> Dolichyl diphosphate [endoplasmic_reticulum] + G00009_er
880. R06127_c: G00005_c + GDP-mannose [cytosol] <=> GDP [cytosol] + G10526_c
881. R06128_c: G10526_c + GDP-mannose [cytosol] <=> GDP [cytosol] + (alpha-D-Mannosyl)4-beta-D-mannosyl-diacetylchitobiosyldiphosphodolichol
882. R06146_m: Oxygen [mitochondrion] + NADPH [mitochondrion] + H+ [mitochondrion] + 2-Octaprenyl-3-methyl-6-methoxy-1,4-benzoquinone <=> 2-Octaprenyl-3-methyl-5-hydroxy-6-methoxy-1,4-benzoquinone + NADP+ [mitochondrion] + H2O [mitochondrion]
883. R06238_c: alpha-D-Mannosyl-beta-D-mannosyl-diacetylchitobiosyldiphosphodolichol + GDP-mannose [cytosol] <=> GDP [cytosol] + G00005_c
884. R06258_c: (alpha-D-Mannosyl)4-beta-D-mannosyl-diacetylchitobiosyldiphosphodolichol + Dolichyl phosphate D-mannose [cytosol] <=> G10595_c + Dolichyl phosphate [cytosol]
885. R06259_c: G10595_c + Dolichyl phosphate D-mannose [cytosol] <=> Dolichyl phosphate [cytosol] + G10596_c
886. R06260_c: G10596_c + Dolichyl phosphate D-mannose [cytosol] <=> G10597_c + Dolichyl phosphate [cytosol]
887. R06261_c: G10597_c + Dolichyl phosphate D-mannose [cytosol] <=> Dolichyl phosphate [cytosol] + (alpha-D-Mannosyl)8-beta-D-mannosyl-diacetylchitobiosyldiphosphodolichol
888. R06262_c: Dolichyl beta-D-glucosyl phosphate [cytosol] + (alpha-D-Mannosyl)8-beta-D-mannosyl-diacetylchitobiosyldiphosphodolichol <=> G10598_c + Dolichyl phosphate [cytosol]
889. R06263_c: Dolichyl beta-D-glucosyl phosphate [cytosol] + G10598_c <=> Dolichyl phosphate [cytosol] + G10599_c
890. R06264_c: Dolichyl beta-D-glucosyl phosphate [cytosol] + G10599_c <=> G00008_c + Dolichyl phosphate [cytosol]
891. R06364_c: 1-Alkyl-2-acylglycerol + CDP-ethanolamine <=> 1-Alkyl-2-acylglycerophosphoethanolamine + CMP [cytosol]
892. R06414_a: CoA [apicoplast] + 2,6-Dimethyl-5-methylene-3-oxo-heptanoyl-CoA <=> Propanoyl-CoA [apicoplast] + 3-Isopropylbut-3-enoyl-CoA
893. R06517_c: Sphinganine + Acyl-CoA [cytosol] <=> CoA [cytosol] + Dihydroceramide
894. R06590_c: Aminofructose 6-phosphate + D-Ribose 5-phosphate [cytosol] <=> Iminoerythrose 4-phosphate + D-Sedoheptulose 7-phosphate
895. R06607_c: Genistein [cytosol] + NADPH [cytosol] + H+ [cytosol] + Oxygen [cytosol] <=> H2O [cytosol] + 2'-Hydroxygenistein [cytosol] + NADP+ [cytosol]
896. R06735_a: Tropine <=> Acetyltropine
897. R06736_a: Pseudotropine <=> Acetylpseudotropine
898. R06868_c: S-Adenosyl-L-methionine [cytosol] + N-Methylethanolamine phosphate <=> S-Adenosyl-L-homocysteine [cytosol] + Phosphodimethylethanolamine
899. R06869_c: S-Adenosyl-L-methionine [cytosol] + Phosphodimethylethanolamine <=> S-Adenosyl-L-homocysteine [cytosol] + Choline phosphate
900. R06871_c: H2O [cytosol] + Choline phosphate <=> Choline [cytosol] + Orthophosphate [cytosol]
901. R06872_a: sn-Glycerol 3-phosphate [apicoplast] + Acyl-CoA [apicoplast] <=> CoA [apicoplast] + 2-Acyl-sn-glycerol 3-phosphate
902. R06891_a: NAD+ [apicoplast] + 1-(4'-Hydroxyphenyl)ethanol <=> NADH [apicoplast] + H+ [apicoplast] + 4'-Hydroxyacetophenone
903. R06908_a: Naphthyl-2-oxomethyl-succinyl-CoA + CoA [apicoplast] <=> Succinyl-CoA [apicoplast] + 2-Naphthoyl-CoA
904. R06970_c: Cyromazine + H2O [cytosol] <=> NH3 [cytosol] + N-Cyclopropylammeline
905. R06971_c: H2O [cytosol] + N-Cyclopropylammeline <=> NH3 [cytosol] + N-Cyclopropylammelide
906. R06972_c: H2O [cytosol] + N-Cyclopropylammelide <=> Cyclopropylamine + Cyanuric acid
907. R07034_a: 5(S)-HPETE [apicoplast] + 2 Glutathione [apicoplast] <=> 5(S)-HETE [apicoplast] + Glutathione disulfide [apicoplast] + H2O [apicoplast]
908. R07034_m: 5(S)-HPETE [mitochondrion] + 2 Glutathione [mitochondrion] <=> 5(S)-HETE [mitochondrion] + Glutathione disulfide [mitochondrion] + H2O [mitochondrion]
909. R07035_a: 2 Glutathione [apicoplast] + 15(S)-HPETE [apicoplast] <=> (15S)-15-Hydroxy-5,8,11-cis-13-trans-eicosatetraenoate [apicoplast] + Glutathione disulfide [apicoplast] + H2O [apicoplast]
910. R07035_m: 15(S)-HPETE [mitochondrion] + 2 Glutathione [mitochondrion] <=> Glutathione disulfide [mitochondrion] + (15S)-15-Hydroxy-5,8,11-cis-13-trans-eicosatetraenoate [mitochondrion] + H2O [mitochondrion]
911. R07058_a: 13(S)-HODE + NAD+ [apicoplast] <=> NADH [apicoplast] + H+ [apicoplast] + 13-OxoODE
912. R07168_c: NAD+ [cytosol] + 5-Methyltetrahydrofolate <=> 5,10-Methylenetetrahydrofolate [cytosol] + H+ [cytosol] + NADH [cytosol]
913. R07219_a: NADP+ [apicoplast] + Dimethylallyl diphosphate [apicoplast] + H2O [apicoplast] <=> 1-Hydroxy-2-methyl-2-butenyl 4-diphosphate + H+ [apicoplast] + NADPH [apicoplast]
914. R07235_m: 3-Demethylubiquinone-9 + S-Adenosyl-L-methionine [mitochondrion] <=> S-Adenosyl-L-homocysteine [mitochondrion] + Ubiquinone-9
915. R07273_m: 4-Hydroxybenzoate [mitochondrion] + all-trans-Nonaprenyl diphosphate <=> Pyrophosphate [mitochondrion] + Nonaprenyl-4-hydroxybenzoate
916. R07324_c: D-Glucose 6-phosphate <=> 1D-myo-Inositol 3-phosphate
917. R07381_c: O-1-Alk-1-enyl-2-acyl-sn-glycero-3-phosphoethanolamine + H2O [cytosol] <=> Ethanolamine phosphate + 1-Alkenyl-2-acylglycerol
918. R07384_c: O-1-Alk-1-enyl-2-acyl-sn-glycero-3-phosphoethanolamine + CMP [cytosol] <=> CDP-ethanolamine + 1-Alkenyl-2-acylglycerol
919. R07390_c: 2 Phosphatidylglycerol [cytosol] <=> Cardiolipin [cytosol] + Glycerol [cytosol]
920. R07390_m: 2 Phosphatidylglycerol [mitochondrion] <=> Cardiolipin [mitochondrion] + Glycerol [mitochondrion]
921. R07411_m: Heme [mitochondrion] <=> Heme O
922. R07412_m: Heme O <=> Heme A
923. R07443_a: 5-Hydroxyconiferyl alcohol [apicoplast] <=> 5-Hydroxy-guaiacyl lignin [apicoplast]
924. R07443_m: 5-Hydroxyconiferyl alcohol [mitochondrion] <=> 5-Hydroxy-guaiacyl lignin [mitochondrion]
925. R07456_c: L-Glutamine [cytosol] + D-Ribulose 5-phosphate [cytosol] + (2R)-2-Hydroxy-3-(phosphonooxy)-propanal [cytosol] <=> L-Glutamate [cytosol] + Pyridoxal phosphate
926. R07459_a: ATP [apicoplast] + C15810 [apicoplast] <=> Pyrophosphate [apicoplast] + C15813 [apicoplast]
927. R07459_c: ATP [cytosol] + C15810 [cytosol] <=> C15813 [cytosol] + Pyrophosphate [cytosol]
928. R07459_m: C15810 [mitochondrion] + ATP [mitochondrion] <=> Pyrophosphate [mitochondrion] + C15813 [mitochondrion]
929. R07460_a: L-Cysteine [apicoplast] + C15811 [apicoplast] <=> L-Alanine [apicoplast] + C15812 [apicoplast]
930. R07460_c: L-Cysteine [cytosol] + C15811 [cytosol] <=> C15812 [cytosol] + L-Alanine [cytosol]
931. R07460_m: L-Cysteine [mitochondrion] + C15811 [mitochondrion] <=> L-Alanine [mitochondrion] + C15812 [mitochondrion]
932. R07461_a: C15813 [apicoplast] + C15812 [apicoplast] <=> C15814 [apicoplast]
933. R07461_c: C15813 [cytosol] + C15812 [cytosol] <=> C15814 [cytosol]
934. R07461_m: C15813 [mitochondrion] + C15812 [mitochondrion] <=> C15814 [mitochondrion]
935. R07462_a: C15814 [apicoplast] <=> C15815 [apicoplast]
936. R07462_c: C15814 [cytosol] <=> C15815 [cytosol]
937. R07462_m: C15814 [mitochondrion] <=> C15815 [mitochondrion]
938. R07464_c: C15815 [cytosol] + 1-Deoxy-D-xylulose 5-phosphate [cytosol] + L-Tyrosine [cytosol] <=> 4-Methyl-5-(2-phosphoethyl)-thiazole [cytosol]
939. R07465_a: Iminoglycine [apicoplast] + L-Tyrosine [apicoplast] + C15815 [apicoplast] <=> 4-Methyl-5-(2-phosphoethyl)-thiazole [apicoplast]
940. R07465_c: C15815 [cytosol] + Iminoglycine [cytosol] + L-Tyrosine [cytosol] <=> 4-Methyl-5-(2-phosphoethyl)-thiazole [cytosol]
941. R07465_m: Iminoglycine [mitochondrion] + C15815 [mitochondrion] + L-Tyrosine [mitochondrion] <=> 4-Methyl-5-(2-phosphoethyl)-thiazole [mitochondrion]
942. R07475_m: Isopentenyl diphosphate [mitochondrion] + Geranylgeranyl diphosphate [mitochondrion] <=> Pyrophosphate [mitochondrion] + all-trans-Pentaprenyl diphosphate
943. R07599_m: Thiamin diphosphate [mitochondrion] + 3-Methyl-2-oxobutanoic acid <=> 2-Methyl-1-hydroxypropyl-ThPP + CO2 [mitochondrion]
944. R07600_m: Enzyme N6-(lipoyl)lysine [mitochondrion] + 2-Methyl-1-hydroxypropyl-ThPP <=> Thiamin diphosphate [mitochondrion] + [Dihydrolipoyllysine-residue (2-methylpropanoyl)transferase]S-(2-methylpropanoyl)dihydrolipoyllysine
945. R07601_m: Thiamin diphosphate [mitochondrion] + 4-Methyl-2-oxopentanoate [mitochondrion] <=> CO2 [mitochondrion] + 3-Methyl-1-hydroxybutyl-ThPP
946. R07602_m: Enzyme N6-(lipoyl)lysine [mitochondrion] + 3-Methyl-1-hydroxybutyl-ThPP <=> Thiamin diphosphate [mitochondrion] + [Dihydrolipoyllysine-residue (2-methylpropanoyl)transferase]S-(3-methylbutanoyl)dihydrolipoyllysine
947. R07603_m: Thiamin diphosphate [mitochondrion] + (S)-3-Methyl-2-oxopentanoic acid [mitochondrion] <=> 2-Methyl-1-hydroxybutyl-ThPP + CO2 [mitochondrion]
948. R07604_m: Enzyme N6-(lipoyl)lysine [mitochondrion] + 2-Methyl-1-hydroxybutyl-ThPP <=> Thiamin diphosphate [mitochondrion] + [Dihydrolipoyllysine-residue (2-methylpropanoyl)transferase]S-(2-methylbutanoyl)dihydrolipoyllysine
949. R07618_a: NAD+ [apicoplast] + Enzyme N6-(dihydrolipoyl)lysine [apicoplast] <=> NADH [apicoplast] + H+ [apicoplast] + Enzyme N6-(lipoyl)lysine [apicoplast]
950. R07618_c: Enzyme N6-(dihydrolipoyl)lysine [cytosol] + NAD+ [cytosol] <=> H+ [cytosol] + Enzyme N6-(lipoyl)lysine [cytosol] + NADH [cytosol]
951. R07618_m: Enzyme N6-(dihydrolipoyl)lysine [mitochondrion] + NAD+ [mitochondrion] <=> Enzyme N6-(lipoyl)lysine [mitochondrion] + NADH [mitochondrion] + H+ [mitochondrion]
952. R07672_c: GDP-mannose [cytosol] <=> GDP-L-gulose
953. R07673_c: GDP-L-gulose <=> GDP-L-galactose
954. R07675_c: L-Galactose + NAD+ [cytosol] <=> L-Galactono-1,4-lactone + H+ [cytosol] + NADH [cytosol]
955. R07759_a: H+ [apicoplast] + 3-Oxostearoyl-CoA + NADPH [apicoplast] <=> 3-Hydroxyoctadecanoyl-CoA + NADP+ [apicoplast]
956. R07761_c: NADPH [cytosol] + H+ [cytosol] + (2E)-Octadecenoyl-CoA <=> NADP+ [cytosol] + Stearoyl-CoA [cytosol]
957. R07762_a: Malonyl-[acyl-carrier protein] [apicoplast] + Hexadecanoyl-[acp] [apicoplast] <=> 3-Oxostearoyl-[acp] + CO2 [apicoplast] + Acyl-carrier protein [apicoplast]
958. R07763_a: 3-Oxostearoyl-[acp] + H+ [apicoplast] + NADPH [apicoplast] <=> 3-Hydroxyoctadecanoyl-[acp] [apicoplast] + NADP+ [apicoplast]
959. R07764_a: 3-Hydroxyoctadecanoyl-[acp] [apicoplast] <=> (2E)-Octadecenoyl-[acp] [apicoplast] + H2O [apicoplast]
960. R07764_c: 3-Hydroxyoctadecanoyl-[acp] [cytosol] <=> H2O [cytosol] + (2E)-Octadecenoyl-[acp] [cytosol]
961. R07765_a: NADH [apicoplast] + H+ [apicoplast] + (2E)-Octadecenoyl-[acp] [apicoplast] <=> Stearoyl-[acyl-carrier protein] [apicoplast] + NAD+ [apicoplast]
962. R07766_a: Protein [apicoplast] + Octanoyl-[acp] [apicoplast] <=> Protein N6-(octanoyl)lysine [apicoplast] + Acyl-carrier protein [apicoplast]
963. R07766_m: Protein [mitochondrion] + Octanoyl-[acp] [mitochondrion] <=> Acyl-carrier protein [mitochondrion] + Protein N6-(octanoyl)lysine [mitochondrion]
964. R07767_a: Protein N6-(octanoyl)lysine [apicoplast] + 2 Sulfur [apicoplast] + 2 S-Adenosyl-L-methionine [apicoplast] <=> Protein N6-(lipoyl)lysine [apicoplast] + 2 5'-Deoxyadenosine [apicoplast] + 2 L-Methionine [apicoplast]
965. R07767_m: 2 Sulfur [mitochondrion] + Protein N6-(octanoyl)lysine [mitochondrion] + 2 S-Adenosyl-L-methionine [mitochondrion] <=> 2 L-Methionine [mitochondrion] + 2 5'-Deoxyadenosine [mitochondrion] + Protein N6-(lipoyl)lysine [mitochondrion]
966. R07768_a: 2 Sulfur [apicoplast] + 2 S-Adenosyl-L-methionine [apicoplast] + Octanoyl-[acp] [apicoplast] <=> Lipoyl-[acp] [apicoplast] + 2 5'-Deoxyadenosine [apicoplast] + 2 L-Methionine [apicoplast]
967. R07768_m: 2 Sulfur [mitochondrion] + 2 S-Adenosyl-L-methionine [mitochondrion] + Octanoyl-[acp] [mitochondrion] <=> 2 L-Methionine [mitochondrion] + 2 5'-Deoxyadenosine [mitochondrion] + Lipoyl-[acp] [mitochondrion]
968. R07769_a: Lipoyl-[acp] [apicoplast] + Protein [apicoplast] <=> Protein N6-(lipoyl)lysine [apicoplast] + Acyl-carrier protein [apicoplast]
969. R07769_m: Protein [mitochondrion] + Lipoyl-[acp] [mitochondrion] <=> Acyl-carrier protein [mitochondrion] + Protein N6-(lipoyl)lysine [mitochondrion]
970. R07770_m: ATP [mitochondrion] + Lipoate [mitochondrion] <=> Pyrophosphate [mitochondrion] + Lipoyl-AMP
971. R07771_m: Protein [mitochondrion] + Lipoyl-AMP <=> AMP [mitochondrion] + Protein N6-(lipoyl)lysine [mitochondrion]
972. R07833_a: CoA [apicoplast] + 3-Hydroxy-5-oxohexanoyl-CoA <=> Acetyl-CoA [apicoplast] + (S)-3-Hydroxybutanoyl-CoA
973. R07891_c: Acetyl-CoA [cytosol] + OPC6-CoA <=> CoA [cytosol] + 3-Oxo-OPC8-CoA
974. R07895_c: Acetyl-CoA [cytosol] + OPC4-CoA <=> CoA [cytosol] + 3-Oxo-OPC6-CoA
975. R07899_c: Acetyl-CoA [cytosol] + (+)-7-Isojasmonic acid CoA <=> CoA [cytosol] + 3-Oxo-OPC4-CoA
976. R08091_c: CoA [cytosol] + C16466_c <=> Acetyl-CoA [cytosol] + C16470_c
977. R08095_c: CoA [cytosol] + C16471_c <=> Acetyl-CoA [cytosol] + 3-Methylcrotonyl-CoA
978. R08159_a: Tetradecanoyl-[acp] + H2O [apicoplast] <=> Tetradecanoic acid [apicoplast] + Acyl-carrier protein [apicoplast]
979. R08162_a: C16520_a + H2O [apicoplast] <=> (9Z)-Hexadecenoic acid [apicoplast] + Acyl-carrier protein [apicoplast]
980. R08163_a: Stearoyl-[acyl-carrier protein] [apicoplast] + H2O [apicoplast] <=> Acyl-carrier protein [apicoplast] + Octadecanoic acid [apicoplast]
981. R08193_c: N-Acetyl-D-glucosamine 6-phosphate <=> N-Acetyl-alpha-D-glucosamine 1-phosphate
982. R08209_a: Isopentenyl diphosphate [apicoplast] + NAD+ [apicoplast] + H2O [apicoplast] <=> NADH [apicoplast] + 1-Hydroxy-2-methyl-2-butenyl 4-diphosphate + H+ [apicoplast]
983. R08210_a: NAD+ [apicoplast] + Dimethylallyl diphosphate [apicoplast] + H2O [apicoplast] <=> NADH [apicoplast] + 1-Hydroxy-2-methyl-2-butenyl 4-diphosphate + H+ [apicoplast]
984. R08218_a: L-Serine [apicoplast] + ATP [apicoplast] + C16636_a <=> AMP [apicoplast] + Pyrophosphate [apicoplast] + L-Seryl-tRNA [apicoplast]
985. R08218_c: C16636_c + ATP [cytosol] + L-Serine [cytosol] <=> Pyrophosphate [cytosol] + AMP [cytosol] + L-Seryl-tRNA [cytosol]
986. R08219_c: L-Seryl-tRNA [cytosol] + Selenophosphate <=> Orthophosphate [cytosol] + L-Selenocysteinyl-tRNA
987. R08224_c: C16638_c + Selenophosphate <=> Pyrophosphate [cytosol] + L-Selenocysteinyl-tRNA
988. R08229_c: 5-FU + alpha-D-Ribose 1-phosphate <=> C16633_c + Orthophosphate [cytosol]
989. R08231_c: 5-Phospho-alpha-D-ribose 1-diphosphate [cytosol] + 5-FU <=> Pyrophosphate [cytosol] + C16634_c
990. R08237_c: 5-Phospho-alpha-D-ribose 1-diphosphate [cytosol] + 6-Mercaptopurin <=> Pyrophosphate [cytosol] + 9-(5-Phospho-1-ribofuranosyl)-6-mercaptopurine
991. R08238_c: 5-Phospho-alpha-D-ribose 1-diphosphate [cytosol] + C16614_c <=> Pyrophosphate [cytosol] + C16615_c
992. R08240_c: NAD+ [cytosol] + H2O [cytosol] + 9-(5-Phospho-1-ribofuranosyl)-6-mercaptopurine <=> H+ [cytosol] + C16618_c + NADH [cytosol]
993. R08244_c: L-Glutamine [cytosol] + ATP [cytosol] + H2O [cytosol] + C16618_c <=> Pyrophosphate [cytosol] + AMP [cytosol] + C16619_c + L-Glutamate [cytosol]
994. R08245_c: 5-Phospho-alpha-D-ribose 1-diphosphate [cytosol] + Thioguanine <=> Pyrophosphate [cytosol] + C16619_c
995. R08359_c: Cadaverine + S-Adenosylmethioninamine <=> C16565_c + 5'-Methylthioadenosine
996. R08639_c: D-Glucose 1-phosphate <=> D-Glucose 6-phosphate
997. R08657_m: Ubiquinone [mitochondrion] + sn-Glycerol 3-phosphate [mitochondrion] <=> Glycerone phosphate [mitochondrion] + Ubiquinol [mitochondrion]
998. T1: D-Glucose [cytosol_host] <=> D-Glucose [cytosol]
999. T10: Guanosine [cytosol_host] <=> Guanosine [cytosol]
1000. T100: Dodecanoic acid [cytosol_host] <=> Dodecanoic acid [cytosol]
1001. T101: Tetradecanoic acid [cytosol_host] <=> Tetradecanoic acid [cytosol]
1002. T102: Hexadecanoic acid [cytosol_host] <=> Hexadecanoic acid [cytosol]
1003. T103: (9Z)-Hexadecenoic acid [cytosol_host] <=> (9Z)-Hexadecenoic acid [cytosol]
1004. T104: Octadecanoic acid [cytosol_host] <=> Octadecanoic acid [cytosol]
1005. T105: (9Z)-Octadecenoic acid [cytosol_host] <=> (9Z)-Octadecenoic acid [cytosol]
1006. T106: Linoleate [cytosol_host] <=> Linoleate [cytosol]
1007. T107: Phosphatidylserine [cytosol] + Phosphatidylcholine [cytosol_host] <=> Phosphatidylserine [cytosol_host] + Phosphatidylcholine [cytosol]
1008. T108: Ethanolamine [cytosol_host] <=> Ethanolamine [cytosol]
1009. T109: Acetyl-CoA [cytosol] <=> Acetyl-CoA [endoplasmic_reticulum]
1010. T11: L-Alanine [cytosol_host] <=> L-Alanine [cytosol]
1011. T110: Acetyl-CoA [cytosol] <=> Acetyl-CoA [golgi]
1012. T111: UMP [endoplasmic_reticulum] + UDP-D-galactose [cytosol] <=> UMP [cytosol] + UDP-D-galactose [endoplasmic_reticulum]
1013. T112: UMP [golgi] + UDP-D-galactose [cytosol] <=> UDP-D-galactose [golgi] + UMP [cytosol]
1014. T113: UDP-N-acetyl-D-glucosamine [cytosol] + UMP [endoplasmic_reticulum] <=> UDP-N-acetyl-D-glucosamine [endoplasmic_reticulum] + UMP [cytosol]
1015. T114: UMP [golgi] + UDP-N-acetyl-D-glucosamine [cytosol] <=> UDP-N-acetyl-D-glucosamine [golgi] + UMP [cytosol]
1016. T115: GMP [endoplasmic_reticulum] + GDP-mannose [cytosol] <=> GMP [cytosol] + GDP-mannose [endoplasmic_reticulum]